Glycolysis in Mycobacterium tuberculosis (strain F11)

Class: Carbohydrate degradation

Sub-pathway: pyruvate from D-glyceraldehyde 3-phosphate
Step 4 of 5: Enolase, gene eno (TBFG_11041), UniProt A1QQ97, EC 4.2.1.11
  (2R)-2-phosphoglycerate = phosphoenolpyruvate + H2O [RHEA:10164]
  Cofactors: Mg(2+)
  Location: Cytoplasm. Secreted. Cell surface
  Evidence for the pathway: by sequence model
